Text mining of the figure suggests these Homo sapiens genes: STIM1, TRPC1, ORAI1

Caption: C/EBPβ‐TRPC1‐SOCE signaling causes ER stress and dysregulation of protein enzymes and phosphatases. After G protein‐coupled receptors and tyrosine receptors were activated, PLC was subsequently activated to generate IP3 from PIP2. As a calcium channel, IP3R binds to IP3 and is activated, resulting in calcium ion outflow. When Ca2+ storage in the ER is depleted, STIM1/2 senses a reduction in Ca2+ in the ER, which leads to oligomerization and subsequent transfer from ER‐like sites to the plasma membrane, where it interacts with calcium conduction channels (ORAIs and TRPCs) to induce Ca2+ influx and storage regeneration. In the context of hTau overexpression, activated C/EBPβ binds to the TRPC1 promoter sequence, promoting TRPC1 transcription, then increases neuronal steady‐state [Ca2+] I, enhances endoplasmic reticulum (ER) stress, imbalances protein kinases, and phosphatases, and exacerbates tauopathy. The C/EBPβ‐Trpc1‐soce‐signaling pathway in turn increases hTau, thus accelerating the progression of AD.
Paper: C/EBPβ: A transcription factor associated with the irreversible progression of Alzheimer's disease. Qing Yao, et al. CNS Neurosci Ther. 2024 Apr;30(4):e14721. PMC11033503, F4
Pathway figure: C/EBPB: A transcription factor associated with the irreversible progression of Alzheimer's disease
